Pathway figure: The molecular signalling responsible for the differentiation-specific induction of Keratin 15 (K15) expression
Paper: Keratin K15 as a Biomarker of Epidermal Stem Cells. Amrita Bose, et al. Int J Mol Sci. 2013 Oct;14(10):19385-19398. PMC3821562, F1
Possible Homo sapiens genes, matched automatically to the figure's text: FOSL1, PRKCB, PRKCZ, JUND, PRKCQ, KRT15, PRKD3, PRKCA, PRKCE, PRKCD, JUNB, PRKCI, PRKCH, JUN, FOSL2, PRKCG, FOS, FOSB

Caption: Schematic representation of the molecular signalling responsible for the differentiation-specific induction of Keratin 15 (K15) expression. Based on our previously published data we propose that K15, although normally a basal-specific keratin, can be induced in differentiating keratinocytes via Protein Kinase-C (PKC)/AP-1 pathway. Differentiation-specific signals, such as loss of cell-surface β1 integrin receptors, increased cell-cell interactions or exposure to tumour-promoter phorbol esters, activate the endogenous PKC signalling, which results in activation of downstream transcription factors AP-1, which in turn induce K15 gene transcription. Blocking the activation of AP-1 by specific inhibitor, SR11302, or by dominant negative form of c-Jun, TAM67, inhibits the transcriptional induction of K15 [].
